Curated chemical-gene interactions, Comparative Toxicogenomics Database
Organism: Homo sapiens

Interactions in context:
- the compound inhibits the reaction [Tetrachlorodibenzodioxin affects the localization of AHR protein] (PMID 20057149)
- the compound inhibits the reaction [Tetrachlorodibenzodioxin results in increased expression of CYP1A1 mRNA] (PMID 20057149)

Compound: AG 494 (MeSH C107502)
